smoc2 (ZFIN:ZDB-GENE-021031-5)
Organism: Danio rerio
Type: Gene Ontology causal activity model

Annotated activities:
- smoc2 acts causally upstream of or within odontogenesis [mutant phenotype: PMID 22152679]
- smoc2 acts causally upstream of or within embryonic viscerocranium morphogenesis [mutant phenotype: PMID 23559552]
- smoc2 acts causally upstream of or within myeloid cell development [mutant phenotype: PMID 25044883]
- smoc2 acts causally upstream of or within regulation of BMP signaling pathway [mutant phenotype: PMID 25044883]